Caption: Biosynthetic pathway for the production of gamma-aminobutyrate (GABA) from glucose and xylose as carbon sources using recombinant C. glutamicum expressing mutated glutamate decarboxylase and xylose utilization genes from E. coli. G6P glucose-6-phosphate, PEP phosphoenolpyruvic acid, X5P xylulose-5-phosphate, AKG alpha-ketoglutaric acid
Paper: Enhanced production of gamma-aminobutyrate (GABA) in recombinant Corynebacterium glutamicum strains from empty fruit bunch biosugar solution. Kei-Anne Baritugo, et al. Microb Cell Fact. 2018;17:129. PMC6102818, F2
Pathway figure: Biosynthetic pathway for the production of gamma-aminobutyrate (GABA) from glucose and xylose as carbon sources using recombinant C
